Organism: Escherichia coli K-12 MG1655
EC: 1.8.4.-, 1.11.1.-

Reactions:
RX + Glutathione <=> Halide + R-S-Glutathione
Trichloroethene + Glutathione <=> S-(1,2-Dichlorovinyl)glutathione + Hydrochloric acid
1,2-Dibromoethane + Glutathione + Hydrogen ion <=> Glutathione episulfonium ion + 2 Hydrobromic acid
Aflatoxin B1-exo-8,9-epoxide + Glutathione <=> Aflatoxin B1exo-8,9-epoxide-GSH

Pathways:
Drug metabolism - cytochrome P450 (ec00982); Glutathione metabolism (ec00480); Metabolism of xenobiotics by cytochrome P450 (ec00980)

Metabolites:
(1R)-Glutathionyl-(2R)-hydroxy-1,2-dihydronaphthalene; (1R)-Hydroxy-(2R)-glutathionyl-1,2-dihydronaphthalene; (1R,2S)-Naphthalene 1,2-oxide; (1S)-Hydroxy-(2S)-glutathionyl-1,2-dihydronaphthalene; 1-Nitro-5-glutathionyl-6-hydroxy-5,6-dihydronaphthalene; 1-Nitro-5-hydroxy-6-glutathionyl-5,6-dihydronaphthalene; 1-Nitro-7-glutathionyl-8-hydroxy-7,8-dihydronaphthalene; 1-Nitro-7-hydroxy-8-glutathionyl-7,8-dihydronaphthalene; 1-Nitronaphthalene-5,6-oxide; 1-Nitronaphthalene-7,8-oxide; 2,2-Dichloroacetaldehyde; 2,3-Dihydro-2-S-glutathionyl-3-hydroxy bromobenzene; 2-(S-Glutathionyl)acetyl chloride; 2-(S-Glutathionyl)acetyl glutathione; 3,4-Dihydro-3-hydroxy-4-S-glutathionyl bromobenzene; 4,5-Dihydro-4-hydroxy-5-S-glutathionyl-benzo[a]pyrene; 4-Glutathionyl cyclophosphamide; 7,8-Dihydro-7-hydroxy-8-S-glutathionyl-benzo[a]pyrene; Benzo[a]pyrene-4,5-oxide; Benzo[a]pyrene-7,8-diol; Bromobenzene-2,3-oxide; Bromobenzene-3,4-oxide; Glutathione; Glutathione episulfonium ion; Halide; Hydrogen ion; S-(1,2-Dichlorovinyl)glutathione; S-(2,2-Dichloro-1-hydroxy)ethyl glutathione; S-(2-Chloroacetyl)glutathione; S-(Formylmethyl)glutathione; Water

Protein: GSH-dependent disulfide bond oxidoreductase (yfcG, b2302, UniProt P77526)